TRIM42 (Homo sapiens): relations recorded in Comparative Toxicogenomics Database
This database curates links between chemicals and genes. Its gene-to-gene pairs are inferred by rule, often only because both genes are linked to the same chemical, so the cited papers may not show a direct effect.

TRIM42 is affected by CGP 52608 [PMID 28238834]; aflatoxin B1 [PMID 27153756]; benzo[a]pyrene [PMID 27901495]; perfluorohexanesulfonic acid [PMID 25812627]; perfluorononanoic acid [PMID 25812627]; perfluorooctanoic acid [PMID 25812627].
TRIM42 is in a complex with RORA.